hsa-miR-3622a-3p
Homo sapiens, miRTarBase

Content: experimentally tested microRNA to target interactions; genes are those of the organism named

Weak evidence from CLASH, PMID 23622248 (1):
MRPL16

Weak evidence from HITS-CLIP, PMID 19536157 (11):
- C1GALT1C1 (C1GALT1 specific chaperone 1)
- CLPTM1L (CLPTM1 like)
- COQ7 (coenzyme Q7, hydroxylase)
- CPLX2 (complexin 2)
- GRAP2 (GRB2 related adaptor protein 2)
- IGF2 (insulin like growth factor 2)
- INSIG2 (insulin induced gene 2)
- PDE6B (phosphodiesterase 6B)
- SEC24B (SEC24 homolog B, COPII component)
- STPG1 (sperm tail PG-rich repeat containing 1)
- URM1 (ubiquitin related modifier 1)

Weak evidence from HITS-CLIP, PMID 23313552 (23):
ZNF708, SIKE1, TFRC, ZNF33A, CTSS, ALDH1B1, PLGLB2, RPP38-DT, ATXN3, NEK4, KIAA1328, MMP17, MRNIP, SLC2A11, ZNF460, FYTTD1, UQCR11, PLGLB1, MICA, HSPA6, CPT1A, ELP3, MICOS10

Weak evidence from HITS-CLIP, PMID 23824327 (25):
DNAH9, DNAJB5, NOS1AP, NTMT1, ZNF783, MIOX, ZNF891, SFR1, MYO1H, RORA, CHMP1B, KLHL26, ALDOA, C14orf180, ZFP30, PHLDA3, LINC00598, TMEM59, WEE1, TIMM29, SRSF2, ABHD13, CLIC5, NUDT16, SSR1

Weak evidence from HITS-CLIP, PMID 24906430 (1):
BICD2

Weak evidence from PAR-CLIP, PMID 20371350 (10):
- AOC3 (amine oxidase copper containing 3)
- DCTN6 (dynactin subunit 6)
- FOXO3 (forkhead box O3)
- GTPBP3 (GTP binding protein 3, mitochondrial)
- MRPS14 (mitochondrial ribosomal protein S14)
- RBPJ (recombination signal binding protein for immunoglobulin kappa J region)
- RCC2 (regulator of chromosome condensation 2)
- SCML2 (Scm polycomb group protein like 2)
- SEC14L5 (SEC14 like lipid binding 5)
- ZBTB43 (zinc finger and BTB domain containing 43)

Weak evidence from PAR-CLIP, PMID 21572407 (3):
BACH1, PRKACB, RRAGC

Weak evidence from PAR-CLIP, PMID 22012620 (5):
- ACTN4 (actinin alpha 4)
- CCN1 (cellular communication network factor 1)
- FANCA (FA complementation group A)
- PLEKHM2 (pleckstrin homology and RUN domain containing M2)
- ZNF451 (zinc finger protein 451)

Weak evidence from PAR-CLIP, PMID 22100165 (2):
ABHD15, MAPK9

Weak evidence from PAR-CLIP, PMID 22291592 (1):
RALY

Weak evidence from PAR-CLIP, PMID 23446348 (13):
- CCDC86 (coiled-coil domain containing 86)
- ABCC5 (ATP binding cassette subfamily C member 5)
- ZCCHC8 (zinc finger CCHC-type containing 8)
- SCO1 (synthesis of cytochrome C oxidase 1)
- RPL7 (ribosomal protein L7)
- HMGB2 (high mobility group box 2)
- CRK (CRK proto-oncogene, adaptor protein)
- BIRC5 (baculoviral IAP repeat containing 5)
- NKAP (NFKB activating protein)
- MSANTD4 (Myb/SANT DNA binding domain containing 4 with coiled-coils)
- PARVG (parvin gamma)
- USP46 (ubiquitin specific peptidase 46)
- PPWD1 (peptidylprolyl isomerase domain and WD repeat containing 1)

Weak evidence from PAR-CLIP, PMID 23592263 (5):
- NUFIP2 (nuclear FMR1 interacting protein 2)
- BAK1 (BCL2 antagonist/killer 1)
- TTLL1 (TTL family tubulin polyglutamylase complex subunit L1)
- PDK3 (pyruvate dehydrogenase kinase 3)
- MKNK2 (MAPK interacting serine/threonine kinase 2)

Weak evidence from PAR-CLIP, PMID 26701625 (4):
KCNC4 CSNK1D UGGT1 CLEC17A

Weak evidence from PAR-CLIP, PMID 27292025 (19):
C7, CCNT1, CCPG1, CGNL1, CLPB, FAM151B, GON7, GPN1, KDELR1, MTPAP, MYBL2, MYOM2, NUP42, PIK3CD, PLEKHG3, THAP1, TMEM169, TMT1A, ZNF490
